MNXR122628: RXN-9077.c

Reaction: N-beta-D-glucosyl-(indol-3-yl)acetyl-L-aspartate + H2O = L-aspartate + N-beta-D-glucosyl-(indol-3-yl)acetate
Mass and charge balanced.
Compounds:
- N-beta-D-glucosyl-(indol-3-yl)acetyl-L-aspartate (MNXM11872; metacycM:CPD-9568), C20H22N2O10, charge -2, SMILES O=C([O-])C[C@H](NC(=O)CC1=CN([C@@H]2O[C@H](CO)[C@@H](O)[C@H](O)[C@H]2O)C2=C1C=CC=C2)C(=O)[O-]
- H2O (WATER; mnx:WATER), H2O, charge 0, SMILES [H]O[H]
- L-aspartate (MNXM1364497; chebi:29991), C4H6NO4, charge -1, SMILES [NH3+][C@@H](CC(=O)[O-])C(=O)[O-]
- N-beta-D-glucosyl-(indol-3-yl)acetate (MNXM8731; metacycM:CPD-9567), C16H18NO7, charge -1, SMILES O=C([O-])CC1=CN([C@@H]2O[C@H](CO)[C@@H](O)[C@H](O)[C@H]2O)C2=C1C=CC=C2
EC numbers: 3.5.1; 3.5.1.-

The same reaction in each source database:
- MetaCyc RXN-9077: N-beta-D-glucosyl-(indol-3-yl)acetyl-L-aspartate + H2O => N-beta-D-glucosyl-(indol-3-yl)acetate + L-aspartate
- ModelSEED rxn25355 (RXN-9077.c): H2O + IAA-Asp-N-Glc = L-Aspartate + IAA-N-Glc
